Tetrahydrofolate interconversion in Yersinia pestis bv. Antiqua (strain Nepal516)

Class: One-carbon metabolism

Member: Bifunctional protein FolD, gene folD (YPN_1020), UniProt Q1CKX8, EC 1.5.1.5, 3.5.4.9
  (6R)-5,10-methylene-5,6,7,8-tetrahydrofolate + NADP(+) = (6R)-5,10-methenyltetrahydrofolate + NADPH [RHEA:22812]
  (6R)-5,10-methenyltetrahydrofolate + H2O = (6R)-10-formyltetrahydrofolate + H(+) [RHEA:23700]
  Evidence for the pathway: by sequence model
Member: Serine hydroxymethyltransferase, gene glyA (YPN_1232), UniProt Q1CKB8, EC 2.1.2.1
  (6R)-5,10-methylene-5,6,7,8-tetrahydrofolate + glycine + H2O = (6S)-5,6,7,8-tetrahydrofolate + L-serine [RHEA:15481]
  Cofactors: pyridoxal 5'-phosphate
  Location: Cytoplasm
  Evidence for the pathway: by sequence model
